A logical model

- GMPR: symbol sa299; levels 0-1; fixed
- GMPR2: symbol sa300; levels 0-1; fixed
- AMP_simple_molecule_cytosol: symbol sa301; levels 0-1; CHEBI:16027; PubChem 6083
- H_simple_molecule_cytosol: symbol sa302; levels 0-1; fixed; CHEBI:24636; PubChem 1038
- H2O_simple_molecule_cytosol: symbol sa303; levels 0-1; fixed; CHEBI:15377; PubChem 962
- AMPD1: symbol sa304; levels 0-1; fixed
- AMDP2: symbol sa305; levels 0-1; fixed
- AMPD3: symbol sa306; levels 0-1; fixed
- Ammonium_simple_molecule_cytosol: symbol sa307; levels 0-1; fixed; CHEBI:28938; PubChem 223
- Xanthosine_simple_molecule: symbol sa308; levels 0-1; CHEBI:18107; PubChem 64959
- Xanthine_simple_molecule: symbol sa309; levels 0-1; CHEBI:15318; PubChem 1188
- Pi_simple_molecule_cytosol: symbol sa311; levels 0-1; fixed; CHEBI:18367; PubChem 1061
- Pi_simple_molecule_cytosol: symbol sa312; levels 0-1; fixed; CHEBI:18367; PubChem 1061
- Inosine_simple_molecule: symbol sa313; levels 0-1; CHEBI:17596; PubChem 35398641
- Pi_simple_molecule_cytosol: symbol sa314; levels 0-1; fixed; CHEBI:18367; PubChem 1061
- H2O_simple_molecule_cytosol: symbol sa315; levels 0-1; fixed; CHEBI:15377; PubChem 962
- NT5E_cytosol: symbol sa316; levels 0-1; fixed
- Hypoxanthine_simple_molecule: symbol sa317; levels 0-1; CHEBI:17368; PubChem 135398638
- _alpha_-D-Ribose 1-phosphate_simple_molecule_cytosol: symbol sa318; levels 0-1; fixed; CHEBI:16300; PubChem 439236
- Pi_simple_molecule_cytosol: symbol sa319; levels 0-1; fixed; CHEBI:18367; PubChem 1061
- PNP_cytosol: symbol sa320; levels 0-1; fixed
- XDH: symbol sa321; levels 0-1; fixed
- NADH_simple_molecule_cytosol: symbol sa322; levels 0-1; fixed; CHEBI:16908; PubChem 439153
- NAD_simple_molecule_cytosol: symbol sa323; levels 0-1; fixed; CHEBI:15846; PubChem 5892
- H2O_simple_molecule_cytosol: symbol sa324; levels 0-1; fixed; CHEBI:15377; PubChem 962
- H_simple_molecule_cytosol: symbol sa325; levels 0-1; fixed; CHEBI:24636; PubChem 1038
- GDA: symbol sa326; levels 0-1; fixed
- H_simple_molecule_cytosol: symbol sa327; levels 0-1; fixed; CHEBI:24636; PubChem 1038
- H2O_simple_molecule_cytosol: symbol sa328; levels 0-1; fixed; CHEBI:15377; PubChem 962
- Ammonium_simple_molecule_cytosol: symbol sa329; levels 0-1; fixed; CHEBI:28938; PubChem 223
- 5-phospho-_alpha_-D-ribose 1-diphosphate_simple_molecule_cytosol: symbol sa330; levels 0-1; fixed; CHEBI:17111; PubChem 7339
- PPi_simple_molecule_cytosol: symbol sa331; levels 0-1; fixed; CHEBI:18361; PubChem 644102
- HPRT1_cytosol: symbol sa332; levels 0-1; fixed
- Adenosine_simple_molecule: symbol sa333; levels 0-1; CHEBI:16335; PubChem 60961
- Ammonium_simple_molecule_cytosol: symbol sa334; levels 0-1; fixed; CHEBI:28938; PubChem 223
- H2O_simple_molecule_cytosol: symbol sa335; levels 0-1; fixed; CHEBI:15377; PubChem 962
- H_simple_molecule_cytosol: symbol sa336; levels 0-1; fixed; CHEBI:24636; PubChem 1038
- ADA_cytosol: symbol sa337; levels 0-1; fixed
- ATP_simple_molecule_cytosol: symbol sa338; levels 0-1; fixed; CHEBI:15422; PubChem 5957
- ADP_simple_molecule_cytosol: symbol sa339; levels 0-1; fixed; CHEBI:16761; PubChem 6022
- H_simple_molecule_cytosol: symbol sa341; levels 0-1; fixed; CHEBI:24636; PubChem 1038
- ADK: symbol sa342; levels 0-1; fixed
- NT5E_cytosol: symbol sa343; levels 0-1; fixed
- H2O_simple_molecule_cytosol: symbol sa344; levels 0-1; fixed; CHEBI:15377; PubChem 962
- Pi_simple_molecule_cytosol: symbol sa345; levels 0-1; fixed; CHEBI:18367; PubChem 1061
- Adenine_simple_molecule: symbol sa346; levels 0-1; CHEBI:16708; PubChem 190
- Pi_simple_molecule_cytosol: symbol sa347; levels 0-1; fixed; CHEBI:18367; PubChem 1061
- PNP_cytosol: symbol sa348; levels 0-1; fixed
- PPi_simple_molecule_cytosol: symbol sa349; levels 0-1; fixed; CHEBI:18361; PubChem 644102
- APRT: symbol sa350; levels 0-1; fixed
- 5-phospho-_alpha_-D-ribose 1-diphosphate_simple_molecule_cytosol: symbol sa351; levels 0-1; fixed; CHEBI:17111; PubChem 7339
- ADP_simple_molecule_cytosol: symbol sa352; levels 0-1; CHEBI:16761; PubChem 6022
- ATP_simple_molecule_cytosol: symbol sa354; levels 0-1; fixed; CHEBI:15422; PubChem 5957
- Deoxyinosine_simple_molecule: symbol sa355; levels 0-1; CHEBI:28997; PubChem 135398593
- Pi_simple_molecule_cytosol: symbol sa356; levels 0-1; fixed; CHEBI:18367; PubChem 1061
- 2-deoxy-_alpha_-D-ribose 1-phosphate_simple_molecule_cytosol: symbol sa357; levels 0-1; fixed; CHEBI:28542; PubChem 439287
- PNP_cytosol: symbol sa358; levels 0-1; fixed
- Deoxyadenosine_simple_molecule: symbol sa359; levels 0-1; fixed; CHEBI:17256; PubChem 13730
- H_simple_molecule_cytosol: symbol sa360; levels 0-1; fixed; CHEBI:24636; PubChem 1038
- H2O_simple_molecule_cytosol: symbol sa361; levels 0-1; fixed; CHEBI:15377; PubChem 962
- Ammonium_simple_molecule_cytosol: symbol sa362; levels 0-1; fixed; CHEBI:28938; PubChem 223
- ADA_cytosol: symbol sa363; levels 0-1; fixed
- dAMP_simple_molecule: symbol sa364; levels 0-1; CHEBI:17713; PubChem 12599
- ATP_simple_molecule_cytosol: symbol sa365; levels 0-1; fixed; CHEBI:15422; PubChem 5957
- ADP_simple_molecule_cytosol: symbol sa366; levels 0-1; fixed; CHEBI:16761; PubChem 6022
- H_simple_molecule_cytosol: symbol sa367; levels 0-1; fixed; CHEBI:24636; PubChem 1038
- DCK_cytosol: symbol sa368; levels 0-1; fixed
- dADP_simple_molecule: symbol sa369; levels 0-1; CHEBI:16174; PubChem 188966
- AK5_cytosol: symbol sa370; levels 0-1; fixed
- ATP_simple_molecule_cytosol: symbol sa371; levels 0-1; fixed; CHEBI:15422; PubChem 5957
- ADP_simple_molecule_cytosol: symbol sa372; levels 0-1; fixed; CHEBI:16761; PubChem 6022
- dATP_simple_molecule: symbol sa373; levels 0-1; CHEBI:16284; PubChem 15993
- Thioredoxin disulfide_simple_molecule_cytosol: symbol sa374; levels 0-1; fixed; CHEBI:18191
- H2O_simple_molecule_cytosol: symbol sa375; levels 0-1; fixed; CHEBI:15377; PubChem 962
- Thioredoxin_simple_molecule_cytosol: symbol sa376; levels 0-1; fixed; CHEBI:15033
- NME3_cytosol: symbol sa380; levels 0-1; fixed
- NME5_cytosol: symbol sa381; levels 0-1; fixed
- NME6_cytosol: symbol sa382; levels 0-1; fixed
- NME7_cytosol: symbol sa383; levels 0-1; fixed
- ADP_simple_molecule_cytosol: symbol sa386; levels 0-1; fixed; CHEBI:16761; PubChem 6022
- ATP_simple_molecule_cytosol: symbol sa387; levels 0-1; fixed; CHEBI:15422; PubChem 5957
- ADP_simple_molecule_cytosol: symbol sa388; levels 0-1; fixed; CHEBI:16761; PubChem 6022
- AK5_cytosol: symbol sa389; levels 0-1; fixed
- AK8: symbol sa390; levels 0-1; fixed
- AK7: symbol sa391; levels 0-1; fixed
- AK1: symbol sa392; levels 0-1; fixed
- SIRT5: symbol sa403; levels 0-1; fixed
- Nsp14_cytosol: symbol sa410; levels 0-1; fixed
- Guanine nucleotide synthesis_phenotype: symbol sa411; levels 0-1
- Urea cycle_phenotype: symbol sa412; levels 0-1

Logical rules
- SIRT5:Nsp14_complex: level 1 if sa403 = 1 and sa120 = 1; otherwise 0
   inputs: SIRT5 (activates), Nsp14_Mitochondria (activates)
- GLA:Nsp14_complex: level 1 if sa35 = 1 and sa55 = 1; otherwise 0
   inputs: Nsp14_cytosol (sa35) (activates), GLA (activates)
- IMPDH2:Nsp14_complex: level 1 if sa410 = 1 and sa209 = 1; otherwise 0
   inputs: Nsp14_cytosol (sa410) (activates), IMPDH2 (activates)
- D-Galactose_simple_molecule: level 1 if (sa24 = 1 or sa57 = 1) and sa20 = 1 or sa27 = 1 and sa28 = 1 or (sa55 = 1 or csa7 = 1) and sa49 = 1 and sa58 = 0; otherwise 0
   inputs: Lactose_simple_molecule (activates), GLB1 (activates), LCT (activates), Galacitol_simple_molecule (activates), AKR1B1 (activates), Raffinose_simple_molecule (activates), GLA (activates), GLA:Nsp14_complex (activates), Migalastat_drug (inhibits)
   PMID 5822067, PMID 30201105, PMID 976079, PMID 10866822
   from KEGG
- _alpha_-D-Galactose_simple_molecule: level 1 if sa1 = 1 and sa3 = 1; otherwise 0
   inputs: D-Galactose_simple_molecule (activates), GALM (activates)
   PMID 9778377, PMID 15026423
- _alpha_-D-Galactose-1P_simple_molecule: level 1 if sa2 = 1 and sa5 = 1; otherwise 0
   inputs: _alpha_-D-Galactose_simple_molecule (activates), GALK1 (activates)
   PMID 14596685
- UDP-_alpha_-D-Galactose_simple_molecule: level 1 if sa4 = 1 and sa9 = 1 or sa10 = 1 and sa19 = 1; otherwise 0
   inputs: _alpha_-D-Galactose-1P_simple_molecule (activates), GALT (activates), UDP-_alpha_-D-Glucose_simple_molecule (activates), GALE (activates)
   PMID 13260264, PMID 31827638
- _alpha_-D-Glucose-1-P_simple_molecule: level 1 if sa10 = 1 and sa12 = 1; otherwise 0
   inputs: UDP-_alpha_-D-Glucose_simple_molecule (activates), UGP2 (activates)
   PMID 30816613
- Lactose_simple_molecule: level 1 if sa8 = 1 and csa1 = 1; otherwise 0
   inputs: UDP-_alpha_-D-Galactose_simple_molecule (activates), lactose synthetase_complex (activates)
   PMID 11947697
- _alpha_-D-Glucose_simple_molecule_cytosol (sa26): level 1 if (sa55 = 1 or csa7 = 1) and sa33 = 1 and sa58 = 0; otherwise 0
   inputs: Melibiose_simple_molecule (activates), GLA (activates), GLA:Nsp14_complex (activates), Migalastat_drug (inhibits)
   PMID 16661511, PMID 976079, PMID 10866822
- NADP_simple_molecule_cytosol (sa29): level 1 if sa70 = 1 and sa75 = 1; otherwise 0
   inputs: NAD_simple_molecule_cytosol (sa70) (activates), NADK (activates)
   PMID 11594753
- Raffinose_simple_molecule: level 1 if (sa55 = 1 or csa7 = 1) and sa53 = 1 and sa58 = 0; otherwise 0
   inputs: Stachyose_simple_molecule (activates), GLA (activates), GLA:Nsp14_complex (activates), Migalastat_drug (inhibits)
   PMID 976079, PMID 10866822
- Nicotinamide_simple_molecule: level 1 if sa137 = 1 and sa144 = 1 or sa68 = 1 and sa113 = 1 or (sa403 = 1 or csa6 = 1) and sa70 = 1 or sa70 = 1 and sa121 = 1 or sa137 = 1; otherwise 0
   inputs: Nicotinate_simple_molecule (activates), CD38_cytosol (sa144) (activates), N-Ribosyl-nicotinamide_simple_molecule (activates), PNP_cytosol (sa113) (activates), NAD_simple_molecule_cytosol (sa70) (activates), SIRT5 (activates), SIRT5:Nsp14_complex (activates), CD38_cytosol (sa121) (activates)
   PMID 11829748, PMID 16756498, PMID 11866528
   Only from KEGG
- N-Ribosyl-nicotinamide_simple_molecule: level 1 if sa69 = 1 and sa100 = 1; otherwise 0
   inputs: Nicotinamide D-ribonucleotide_simple_molecule (activates), NT5E_cytosol (sa100) (activates)
   PMID 16746659
- Nicotinamide D-ribonucleotide_simple_molecule: level 1 if (sa94 = 1 or sa95 = 1) and sa70 = 1 or sa68 = 1 and sa104 = 1 or sa66 = 1 and sa108 = 1; otherwise 0
   inputs: NAD_simple_molecule_cytosol (sa70) (activates), ENPP1_cytosol (sa94) (activates), ENPP3_cytosol (sa95) (activates), N-Ribosyl-nicotinamide_simple_molecule (activates), NRK1 (activates), Nicotinamide_simple_molecule (activates), NAMPT (activates)
   PMID 13428775, PMID 14907738, PMID 13416279
- NAD_simple_molecule_cytosol (sa70): level 1 if sa71 = 1 and sa84 = 1 or (sa91 = 1 or sa92 = 1 or sa93 = 1) and sa69 = 1; otherwise 0
   inputs: Deamino-NAD_simple_molecule (activates), NADSYN1 (activates), Nicotinamide D-ribonucleotide_simple_molecule (activates), NMNAT2 (activates), NMNAT1 (activates), NMNAT3 (activates)
   PMID 13717627, PMID 13684981
- Deamino-NAD_simple_molecule: level 1 if (sa92 = 1 or sa91 = 1 or sa93 = 1) and sa72 = 1; otherwise 0
   inputs: Nicotinate D-ribonucleotide_simple_molecule (activates), NMNAT1 (activates), NMNAT2 (activates), NMNAT3 (activates)
   PMID 13717628
- Nicotinate D-ribonucleotide_simple_molecule: level 1 if sa131 = 1 and sa132 = 1 or sa137 = 1 and sa138 = 1; otherwise 0
   inputs: Quinolinate_simple_molecule (activates), QPRT (activates), Nicotinate_simple_molecule (activates), NAPRT1 (activates)
   PMID 5320648, PMID 14165928, PMID 4324895
- NADH_simple_molecule_cytosol (sa79): level 1 if sa70 = 1 and sa80 = 1; otherwise 0
   inputs: NAD_simple_molecule_cytosol (sa70) (activates), NNT (activates)
- 5-phospho-_alpha_-D-ribose 1-diphosphate_simple_molecule_cytosol (sa110): level 1 if (sa148 = 1 or sa149 = 1 or sa151 = 1) and sa146 = 1; otherwise 0
   inputs: D-Ribose 5P_simple_molecule (activates), PRPS1 (activates), PRPS2 (activates), PRPS1L1 (activates)
   PMID 4306285
- D-Ribose 5P_simple_molecule: level 1 if sa145 = 1 and sa147 = 1; otherwise 0
   inputs: _alpha_D-Ribose 1P_simple_molecule (activates), PGM2 (activates)
   PMID 4992818
- 5-phospho-beta-D-ribosylamine_simple_molecule: level 1 if sa110 = 1 and sa158 = 1; otherwise 0
   inputs: 5-phospho-_alpha_-D-ribose 1-diphosphate_simple_molecule_cytosol (sa110) (activates), PPAT (activates)
   PMID 14235537
- 5-phospho-beta-D-ribosylglycinamide_simple_molecule: level 1 if sa153 = 1 and sa160 = 1; otherwise 0
   inputs: 5-phospho-beta-D-ribosylamine_simple_molecule (activates), GART (activates)
   PMID 13563520
- 5-phosphoribosyl-N-formylglycinamide_simple_molecule: level 1 if sa159 = 1 and sa160 = 1; otherwise 0
   inputs: 5-phospho-beta-D-ribosylglycinamide_simple_molecule (activates), GART (activates)
   PMID 2183217
- 2-(Formamido)-N1-(5'-phosphoribosyl)acetamidine_simple_molecule: level 1 if sa166 = 1 and sa171 = 1; otherwise 0
   inputs: 5-phosphoribosyl-N-formylglycinamide_simple_molecule (activates), PFAS (activates)
   PMID 13416226
- Aminoimidazole ribotide_simple_molecule: level 1 if sa170 = 1 and sa160 = 1; otherwise 0
   inputs: 2-(Formamido)-N1-(5'-phosphoribosyl)acetamidine_simple_molecule (activates), GART (activates)
   PMID 13405929
- 1-(5-Phospho-D-ribosyl)-5-amino-4-imidazolecarboxylate_simple_molecule: level 1 if sa179 = 1 and sa185 = 1; otherwise 0
   inputs: Aminoimidazole ribotide_simple_molecule (activates), PAICS (activates)
   PMID 9500840
- 1-(5'-Phosphoribosyl)-5-amino-4-(N-succinocarboxamide)-imidazole_simple_molecule: level 1 if sa184 = 1 and sa185 = 1; otherwise 0
   inputs: 1-(5-Phospho-D-ribosyl)-5-amino-4-imidazolecarboxylate_simple_molecule (activates), PAICS (activates)
   PMID 3036807
- 1-(5'-Phosphoribosyl)-5-amino-4-imidazolecarboxamide_simple_molecule: level 1 if sa189 = 1 and sa197 = 1; otherwise 0
   inputs: 1-(5'-Phosphoribosyl)-5-amino-4-(N-succinocarboxamide)-imidazole_simple_molecule (activates), ADSL (activates)
   PMID 13366975
- 1-(5'-Phosphoribosyl)-5-formamido-4-imidazolecarboxamide_simple_molecule: level 1 if sa195 = 1 and sa199 = 1; otherwise 0
   inputs: 1-(5'-Phosphoribosyl)-5-amino-4-imidazolecarboxamide_simple_molecule (activates), ATIC (activates)
   PMID 13672969
- IMP_simple_molecule: level 1 if sa198 = 1 and sa199 = 1 or (sa305 = 1 or sa304 = 1 or sa306 = 1) and sa301 = 1 or sa317 = 1 and sa332 = 1; otherwise 0
   inputs: 1-(5'-Phosphoribosyl)-5-formamido-4-imidazolecarboxamide_simple_molecule (activates), ATIC (activates), AMP_simple_molecule_cytosol (sa301) (activates), AMDP2 (activates), AMPD1 (activates), AMPD3 (activates), Hypoxanthine_simple_molecule (activates), HPRT1_cytosol (sa332) (activates)
   PMID 13502325, PMID 13463019, PMID 14392175
- XMP_simple_molecule: level 1 if (sa210 = 1 or sa209 = 1 or csa8 = 1) and sa202 = 1 and sa213 = 0 and sa212 = 0 and sa214 = 0; otherwise 0
   inputs: IMP_simple_molecule (activates), IMPDH1 (activates), IMPDH2 (activates), IMPDH2:Nsp14_complex (activates), Mycophenolic acid_drug (inhibits), Merimepodib_drug (inhibits), Ribavirin_drug (inhibits)
   PMID 22555152, PMID 5799033
- GMP_simple_molecule: level 1 if sa204 = 1 and sa216 = 1 or sa256 = 1 and sa267 = 1 or sa229 = 1 and sa277 = 1 or (sa277 = 1 or sa290 = 1 or sa291 = 1 or sa292 = 1 or sa293 = 1) and sa225 = 1 or (sa299 = 1 or sa300 = 1) and sa202 = 1; otherwise 0
   inputs: XMP_simple_molecule (activates), GMPS (activates), Guanine_simple_molecule (activates), HPRT1_cytosol (sa267) (activates), GTP_simple_molecule (activates), ENTPD2 (activates), GDP_simple_molecule (activates), ENTPD4 (activates), ENTPD5 (activates), ENTPD6 (activates), CANT1 (activates), IMP_simple_molecule (activates), GMPR (activates), GMPR2 (activates)
   PMID 13563458, PMID 14392175, PMID 14953432
- GDP_simple_molecule: level 1 if sa215 = 1 and sa226 = 1 or (sa277 = 1 or sa283 = 1) and sa229 = 1; otherwise 0
   inputs: GMP_simple_molecule (activates), GUK1 (activates), GTP_simple_molecule (activates), ENTPD2 (activates), NTPCR (activates)
   PMID 4307347, PMID 17291528
- GTP_simple_molecule: level 1 if (sa232 = 1 or csa2 = 1 or sa235 = 1 or sa236 = 1 or sa237 = 1) and sa225 = 1; otherwise 0
   inputs: GDP_simple_molecule (activates), NME3_cytosol (sa232) (activates), Nucleoside diphosphate kinase_complex_cytosol (csa2) (activates), NME5_cytosol (sa235) (activates), NME6_cytosol (sa236) (activates), NME7_cytosol (sa237) (activates)
   PMID 13363863
- dGDP_simple_molecule: level 1 if sa225 = 1 and csa3 = 1 or sa248 = 1 and sa226 = 1; otherwise 0
   inputs: GDP_simple_molecule (activates), ribonucleoside reductase_complex_cytosol (csa3) (activates), dGMP_simple_molecule (activates), GUK1 (activates)
   PMID 4543472, PMID 14253449
- dGTP_simple_molecule: level 1 if (sa232 = 1 or csa2 = 1 or sa237 = 1 or sa236 = 1 or sa235 = 1) and sa238 = 1; otherwise 0
   inputs: dGDP_simple_molecule (activates), NME3_cytosol (sa232) (activates), Nucleoside diphosphate kinase_complex_cytosol (csa2) (activates), NME7_cytosol (sa237) (activates), NME6_cytosol (sa236) (activates), NME5_cytosol (sa235) (activates)
   PMID 13363863
- dGMP_simple_molecule: level 1 if sa251 = 1 and sa255 = 1 or (sa262 = 1 or sa261 = 1 or sa264 = 1) and sa245 = 1; otherwise 0
   inputs: Deoxyguanosine_simple_molecule (activates), DCK_cytosol (sa255) (activates), dGTP_simple_molecule (activates), ENPP1_cytosol (sa262) (activates), ENPP3_cytosol (sa261) (activates), ITPA (activates)
   PMID 6260206, PMID 4310599
- Guanine_simple_molecule: level 1 if sa251 = 1 and sa258 = 1 or sa257 = 1 and sa258 = 1; otherwise 0
   inputs: Deoxyguanosine_simple_molecule (activates), PNP_cytosol (sa258) (activates), Guanosine_simple_molecule (activates)
   PMID 5768862, PMID 5768862
- Guanosine_simple_molecule: level 1 if sa215 = 1 and sa275 = 1; otherwise 0
   inputs: GMP_simple_molecule (activates), NT5E_cytosol (sa275) (activates)
   PMID 16746659
- AMP_simple_molecule_cytosol (sa301): level 1 if sa333 = 1 and sa342 = 1 or sa346 = 1 and sa350 = 1; otherwise 0
   inputs: Adenosine_simple_molecule (activates), ADK (activates), Adenine_simple_molecule (activates), APRT (activates)
   PMID 14832298, PMID 14392175
- Xanthosine_simple_molecule: level 1 if sa204 = 1 and sa275 = 1; otherwise 0
   inputs: XMP_simple_molecule (activates), NT5E_cytosol (sa275) (activates)
   PMID 16746659
- Xanthine_simple_molecule: level 1 if sa308 = 1 and sa320 = 1 or sa317 = 1 and sa321 = 1 or sa256 = 1 and sa326 = 1; otherwise 0
   inputs: Xanthosine_simple_molecule (activates), PNP_cytosol (sa320) (activates), Hypoxanthine_simple_molecule (activates), XDH (activates), Guanine_simple_molecule (activates), GDA (activates)
   PMID 13405917, PMID 18569334, PMID 16578130
- Inosine_simple_molecule: level 1 if sa202 = 1 and sa316 = 1 or sa333 = 1 and sa337 = 1; otherwise 0
   inputs: IMP_simple_molecule (activates), NT5E_cytosol (sa316) (activates), Adenosine_simple_molecule (activates), ADA_cytosol (sa337) (activates)
   PMID 14444527, PMID 14927650
- Hypoxanthine_simple_molecule: level 1 if sa313 = 1 and sa320 = 1; otherwise 0
   inputs: Inosine_simple_molecule (activates), PNP_cytosol (sa320) (activates)
   PMID 5768862
- Adenosine_simple_molecule: level 1 if sa301 = 1 and sa343 = 1; otherwise 0
   inputs: AMP_simple_molecule_cytosol (sa301) (activates), NT5E_cytosol (sa343) (activates)
   PMID 16746659
- Adenine_simple_molecule: level 1 if sa333 = 1 and sa348 = 1; otherwise 0
   inputs: Adenosine_simple_molecule (activates), PNP_cytosol (sa348) (activates)
   PMID 13405917
- ADP_simple_molecule_cytosol (sa352): level 1 if (sa389 = 1 or sa391 = 1 or sa392 = 1 or sa390 = 1) and sa301 = 1; otherwise 0
   inputs: AMP_simple_molecule_cytosol (sa301) (activates), AK5_cytosol (sa389) (activates), AK7 (activates), AK1 (activates), AK8 (activates)
   PMID 13549414
- Deoxyinosine_simple_molecule: level 1 if sa317 = 1 and sa358 = 1 or sa359 = 1 and sa363 = 1; otherwise 0
   inputs: Hypoxanthine_simple_molecule (activates), PNP_cytosol (sa358) (activates), Deoxyadenosine_simple_molecule (activates), ADA_cytosol (sa363) (activates)
   PMID 13405917, PMID 14927650
- dAMP_simple_molecule: level 1 if sa359 = 1 and sa368 = 1; otherwise 0
   inputs: Deoxyadenosine_simple_molecule (activates), DCK_cytosol (sa368) (activates)
   PMID 5667299
- dADP_simple_molecule: level 1 if sa364 = 1 and sa370 = 1 or sa352 = 1 and csa4 = 1; otherwise 0
   inputs: dAMP_simple_molecule (activates), AK5_cytosol (sa370) (activates), ADP_simple_molecule_cytosol (sa352) (activates), ribonucleoside reductase_complex_cytosol (csa4) (activates)
   PMID 5862227, PMID 4543472
- dATP_simple_molecule: level 1 if (csa5 = 1 or sa381 = 1 or sa380 = 1 or sa382 = 1 or sa383 = 1) and sa369 = 1; otherwise 0
   inputs: dADP_simple_molecule (activates), Nucleoside diphosphate kinase_complex_cytosol (csa5) (activates), NME5_cytosol (sa381) (activates), NME3_cytosol (sa380) (activates), NME6_cytosol (sa382) (activates), NME7_cytosol (sa383) (activates)
   PMID 13211603
- Guanine nucleotide synthesis_phenotype: level 1 if sa209 = 1; otherwise 0
   inputs: IMPDH2 (activates)
- Urea cycle_phenotype: level 1 if sa403 = 1; otherwise 0
   inputs: SIRT5 (activates)

This is Nsp14_stable (SBML model, repository COVID-19-Causal-Reasoning/CovidPathways). (part 2 of 2)